MNXR171078: reaction in the MetaNetX namespace

Reaction: an N-acylsphing-4-enine + cholesteryl 3-beta-D-glucoside = a beta-D-glucosyl-(1<->1')-N-acylsphing-4-enine + cholesterol
Not balanced or not checked.
Compounds:
- an N-acylsphing-4-enine (MNXM1364138; chebi:52639), C19H36NO3*, charge 0, SMILES [*]C(=O)N[C@@H](CO)[C@H](O)/C=C/CCCCCCCCCCCCC
- cholesteryl 3-beta-D-glucoside (MNXM735338; chebi:17495), C33H56O6, charge 0, SMILES CC(C)CCC[C@@H](C)[C@H]1CC[C@H]2[C@@H]3CC=C4C[C@@H](O[C@@H]5O[C@H](CO)[C@@H](O)[C@H](O)[C@H]5O)CC[C@]4(C)[C@H]3CC[C@]12C
- a beta-D-glucosyl-(1<->1')-N-acylsphing-4-enine (MNXM1371166; chebi:22801), C25H46NO8*, charge 0, SMILES [*]C(=O)N[C@@H](CO[C@@H]1O[C@H](CO)[C@@H](O)[C@H](O)[C@H]1O)[C@H](O)/C=C/CCCCCCCCCCCCC
- cholesterol (MNXM726122; chebi:16113), C27H46O, charge 0, SMILES CC(C)CCC[C@@H](C)[C@H]1CC[C@H]2[C@@H]3CC=C4C[C@@H](O)CC[C@]4(C)[C@H]3CC[C@]12C

The same reaction in each source database:
- Rhea 58264: a beta-D-glucosyl-(1<->1')-N-acylsphing-4-enine + cholesterol = cholesteryl 3-beta-D-glucoside + an N-acylsphing-4-enine
